tridiphane
organism not stated, Comparative Toxicogenomics Database, MeSH C051460

Tridiphane results in decreased activity of protein:
- CYP2B10 (PMID 8722114)
